# ISL1 (ISL LIM homeobox 1)

Organism: Homo sapiens
Source: CollecTRI
Content: signed transcription factor to target gene interactions collected from curated and text-mined resources

Activated targets (14):
- SLC2A10 (solute carrier family 2 member 10): ExTRI, NTNU curated; PMID 22595886
- KCNJ11 (potassium inwardly rectifying channel subfamily J member 11): ExTRI, GEREDB; PMID 15528203
- NKX2-5 (NK2 homeobox 5): ExTRI, NTNU curated; PMID 15843409
- FGF10 (fibroblast growth factor 10): ExTRI, Pavlidis2021, TRRUST; PMID 22303449, 23093675
- INS (insulin): ExTRI, NTNU curated; PMID 12716747, 14664703, 19502415, 19619559, 23129807, 7759514, 8833653
- PPARA (peroxisome proliferator activated receptor alpha): GEREDB; PMID 17022998
- NEUROD1 (neuronal differentiation 1): GEREDB; PMID 19619559
- CCND1 (cyclin D1): ExTRI, NTNU curated; PMID 21829621
- HNF1A (HNF1 homeobox A): ExTRI, GEREDB, NTNU curated; PMID 17022998
- MEF2C (myocyte enhancer factor 2C): ExTRI, NTNU curated, Pavlidis2021, TRRUST; PMID 15253934, 15843409, 23152444, 24147056
- MYC (MYC proto-oncogene, bHLH transcription factor): ExTRI, NTNU curated; PMID 21829621, 24845569
- REG3A (regenerating family member 3 alpha): ExTRI, GEREDB, NTNU curated; PMID 18192873
- FSHB (follicle stimulating hormone subunit beta): ExTRI, GEREDB; PMID 20702576
- GCG (glucagon): ExTRI, NTNU curated, TRRUST; PMID 12716747, 14664703, 14765989, 21824252

Repressed targets (2):
- LHX1 (LIM homeobox 1): ExTRI, NTNU curated; PMID 19361492
- NKX2-2 (NK2 homeobox 2): GEREDB; PMID 15582776

Targets with no sign in the literature, counted as activated by default (26):
- ISL1 (ISL LIM homeobox 1): ExTRI; PMID 20960024, 22771034, 24845569, 8833653
- GHRL (ghrelin and obestatin prepropeptide): ExTRI; PMID 17355210
- SST (somatostatin): ExTRI; PMID 12716747, 1352885, 14664703, 17355210
- GNRHR (gonadotropin releasing hormone receptor): ExTRI; PMID 16613990, 22414758
- LHB (luteinizing hormone subunit beta): ExTRI; PMID 20702576
- CAPS2 (calcyphosine 2): ExTRI; PMID 22595886
- BHLHE23 (basic helix-loop-helix family member e23): GEREDB; PMID 18003851
- HNF4A (hepatocyte nuclear factor 4 alpha): ExTRI; PMID 17022998
- SNCA (synuclein alpha): ExTRI; PMID 23342162
- SHH (sonic hedgehog signaling molecule): ExTRI; PMID 9280061
- VSX1 (visual system homeobox 1): GEREDB; PMID 18003851
- IAPP (islet amyloid polypeptide): ExTRI; PMID 8833653
- LDB1 (LIM domain binding 1): ExTRI; PMID 23193182
- GAL (galanin and GMAP prepropeptide): ExTRI; PMID 16026391
- ATOH7 (atonal bHLH transcription factor 7): GEREDB; PMID 18460603
- NHLH1 (nescient helix-loop-helix 1): ExTRI; PMID 10079519
- ARX (aristaless related homeobox): ExTRI; PMID 23382704
- GLS2 (glutaminase 2): ExTRI; PMID 7759514
- PCSK1N (proprotein convertase subtilisin/kexin type 1 inhibitor): ExTRI; PMID 23342162
- BARX1 (BARX homeobox 1): GEREDB; PMID 12900460
- POU4F2 (POU class 4 homeobox 2): GEREDB; PMID 18460603
- SEC14L4 (SEC14 like lipid binding 4): ExTRI; PMID 22595886
- RILP (Rab interacting lysosomal protein): ExTRI; PMID 16417580
- GIP (gastric inhibitory polypeptide): ExTRI; PMID 12686473, 15486225, 18343025
- PITX1 (paired like homeodomain 1): ExTRI; PMID 22194342
- NEUROD4 (neuronal differentiation 4): ExTRI; PMID 21734270
